MNXR204900: reaction in the MetaNetX namespace

Reaction: UDP-N-acetyl-alpha-D-galactosamine + GT3 = UDP + GT2
Not balanced or not checked.
Compounds:
- UDP-N-acetyl-alpha-D-galactosamine (MNXM1100890; chebi:67138), C17H25N3O17P2, charge -2, SMILES CC(=O)N[C@H]1[C@@H](OP(=O)([O-])OP(=O)([O-])OC[C@H]2O[C@@H](N3C=CC(=O)NC3=O)[C@H](O)[C@@H]2O)O[C@H](CO)[C@H](O)[C@@H]1O
- GT3 (MNXM1564009; vmhM:gt3_hs), C64H104N4O37*, charge -3, SMILES [*]C(=O)N[C@@H](CO[C@@H]1O[C@H](CO)[C@@H](O[C@@H]2O[C@H](CO)[C@H](O)[C@H](O[C@]3(C(=O)[O-])C[C@H](O)[C@@H](NC(C)=O)C([C@H](O)[C@@H](CO)O[C@]4(C(=O)[O-])C[C@H](O)[C@@H](NC(C)=O)C([C@H](O)[C@@H](CO)O[C@]5(C(=O)[O-])C[C@H](O)[C@@H](NC(C)=O)C([C@H](O)[C@H](O)CO)O5)O4)O3)[C@H]2O)[C@H](O)[C@H]1O)[C@H](O)/C=C/CCCCCCCCCCCCC
- UDP (MNXM1102128; chebi:58223), C9H11N2O12P2, charge -3, SMILES O=C1C=CN([C@@H]2O[C@H](COP(=O)([O-])OP(=O)([O-])[O-])[C@@H](O)[C@H]2O)C(=O)N1
- GT2 (MNXM1564008; vmhM:gt2_hs), C72H117N5O42*, charge -3, SMILES [*]C(=O)N[C@@H](CO[C@@H]1O[C@H](CO)[C@@H](O[C@@H]2O[C@H](CO)[C@H](O[C@@H]3O[C@H](CO)[C@H](O)[C@H](O)[C@H]3NC(C)=O)[C@H](O[C@]3(C(=O)[O-])C[C@H](O)[C@@H](NC(C)=O)C([C@H](O)[C@@H](CO)O[C@]4(C(=O)[O-])C[C@H](O)[C@@H](NC(C)=O)C([C@H](O)[C@@H](CO)O[C@]5(C(=O)[O-])C[C@H](O)[C@@H](NC(C)=O)C([C@H](O)[C@H](O)CO)O5)O4)O3)[C@H]2O)[C@H](O)[C@H]1O)[C@H](O)/C=C/CCCCCCCCCCCCC

The same reaction in each source database:
- VMH GALGT4: UDP-N-acetyl-D-galactosamine(2-) + GT3 => h + UDP + GT2
- VMH HMR_0856: GT3 + UDP-N-acetyl-D-galactosamine(2-) => h + UDP + GT2
